Organism: Homo sapiens

Components:
- MIER2 (Mesoderm induction early response protein 2, UniProt Q8N344)
- HDAC2 (Histone deacetylase 2, UniProt Q92769)

EC: 3.5.1.98
Rhea reactions: RHEA:58196
Evidence: biological system reconstruction evidence based on paralogy evidence used in manual assertion (ECO:0005546)
References: PMID 28046085, PMID 12482978, PMID 37099381

Complex: MIER2 histone deacetylase complex, HDAC2 variant
Complex Portal accession: CPX-9167
Also called: MIER2 transcriptional corepressor complex

Class I histone deacetylase complex with a role in transcriptional repression, by acting as an epigenetic eraser removing acetyl groups from histone tails. This results in the loss of binding sites for regulatory reader proteins and causes chromatin compaction by restoring the positive charge on histone tails. May act downstream of the Polycomb repressive 2 family of complexes to expand regions of repressed chromatin and may bind and deposit histone octamers onto nucleosome-depleted regions of DNA.

Gene Ontology: histone deacetylase complex (GO:0000118); transcription corepressor activity (GO:0003714); histone deacetylase activity (GO:0004407)